Organism: Alcanivorax borkumensis (strain ATCC 700651 / DSM 11573 / NCIMB 13689 / SK2)

Sub-pathway: D-glyceraldehyde 3-phosphate and glycerone phosphate from D-glucose
Step 2 of 4: Glucose-6-phosphate isomerase, gene pgi (ABO_0936), UniProt Q0VR14, EC 5.3.1.9
  alpha-D-glucose 6-phosphate = beta-D-fructose 6-phosphate [RHEA:11816]
  Location: Cytoplasm
  Function: Catalyzes the reversible isomerization of glucose-6-phosphate to fructose-6-phosphate.
  Evidence for the pathway: by sequence model

Sub-pathway: D-glyceraldehyde 3-phosphate from glycerone phosphate
Step 1 of 1: Triosephosphate isomerase, gene tpiA (ABO_0325), UniProt Q0VSS5, EC 5.3.1.1
  D-glyceraldehyde 3-phosphate = dihydroxyacetone phosphate [RHEA:18585]
  Location: Cytoplasm
  Function: Involved in the gluconeogenesis. Catalyzes stereospecifically the conversion of dihydroxyacetone phosphate (DHAP) to D-glyceraldehyde-3-phosphate (G3P).
  Evidence for the pathway: by sequence model

Sub-pathway: pyruvate from D-glyceraldehyde 3-phosphate
Step 2 of 5: Phosphoglycerate kinase, gene pgk (ABO_2613), UniProt Q0VL87, EC 2.7.2.3
  (2R)-3-phosphoglycerate + ATP = (2R)-3-phospho-glyceroyl phosphate + ADP [RHEA:14801]
  Location: Cytoplasm
  Evidence for the pathway: by sequence model
Step 4 of 5: Enolase, gene eno (ABO_1164), UniProt Q0VQD6, EC 4.2.1.11
  (2R)-2-phosphoglycerate = phosphoenolpyruvate + H2O [RHEA:10164]
  Cofactors: Mg(2+)
  Location: Cytoplasm. Secreted. Cell surface
  Function: Catalyzes the reversible conversion of 2-phosphoglycerate (2-PG) into phosphoenolpyruvate (PEP). It is essential for the degradation of carbohydrates via glycolysis.
  Evidence for the pathway: by sequence model

Pathway: glycolysis (carbohydrate degradation) in Alcanivorax borkumensis (strain ATCC 700651 / DSM 11573 / NCIMB 13689 / SK2).
